A KEGG ortholog group

Pathways
- Neuroactive ligand-receptor interaction (map04080)
- Hormone signaling (map04081)

Functional classification
- KEGG Orthology (KO) > Brite Hierarchies > Protein families: signaling and cellular processes > Cytokines and neuropeptides
- Cytokines and neuropeptides > Neuropeptides > GPCR binding

The ortholog described above: urocortin 2/3
KEGG ortholog K05257
Symbol: UCN2_3

Genes in model organisms
- Homo sapiens (human): UCN3, UCN2
- Mus musculus (house mouse): Ucn2, Ucn3
- Rattus norvegicus (rat): Ucn2, Ucn3
- Danio rerio (zebrafish): ucn3l

References
- Hsu SY and Hsueh AJ. Human stresscopin and stresscopin-related peptide are selective ligands for the type 2 corticotropin-releasing hormone receptor. Nat Med 7:605-11 (2001) PMID:11329063
